# olefin beta-lactone synthetase
EC 6.1.3.1
Class: Ligases > Forming carbon-oxygen bonds > Cyclo-ligases
Systematic name: (2R,3S)-2-alkyl-3-hydroxyalkanoate ligase (beta-lactone,AMP-forming)
Also called: oleC (gene name)

[Reaction]
  ATP + a (2R,3S)-2-alkyl-3-hydroxyalkanoate = AMP + diphosphate + a cis-3-alkyl-4-alkyloxetan-2-one

[Reactions in KEGG]
  (2R,3S)-2-Alkyl-3-hydroxyalkanoate + ATP <=> cis-3-Alkyl-4-alkyloxetan-2-one + AMP + Diphosphate (R11775)

[Substrates]
  ATP; (2R,3S)-2-alkyl-3-hydroxyalkanoate

[Products]
  AMP; diphosphate; cis-3-alkyl-4-alkyloxetan-2-one

[Comment]
  The enzyme, found in certain bacterial species, participates in a pathway for the production of olefins. It forms a beta-lactone. The alkyl group at C2 of the substrate ends up as the 3-alkyl group of the product.

[Orthologs]
  olefin beta-lactone synthetase (oleC, K22319)
  cis-3-alkyl-4-acyloxetan-2-one decarboxylase / olefin beta-lactone synthetase (oleBC, K25044)

[History]
  EC 6.1.3.1 created 2017

[References]
  Sukovich DJ et al. Structure, function, and insights into the biosynthesis of a head-to-head hydrocarbon in Shewanella oneidensis strain MR-1. Appl Environ Microbiol 76:3842-9 (2010) PMID:20418444
  Frias JA et al. Cloning, purification, crystallization and preliminary X-ray diffraction of the OleC protein from Stenotrophomonas maltophilia involved in head-to-head hydrocarbon biosynthesis. Acta Crystallogr Sect F Struct Biol Cryst Commun 66:1108-10 (2010) PMID:20823539
  Kancharla P et al. Stenotrophomonas maltophilia OleC-Catalyzed ATP-Dependent Formation of Long-Chain Z-Olefins from 2-Alkyl-3-hydroxyalkanoic Acids. Chembiochem 17:1426-9 (2016) PMID:27238740
  Christenson JK et al. beta-Lactone Synthetase Found in the Olefin Biosynthesis Pathway. Biochemistry 56:348-351 (2017) PMID:28029240
